MNXR193476: reaction in the MetaNetX namespace

Reaction: GDP (MNXM1103285) + beta-D-Man-(1->2)-alpha-D-Man-(1->2)-alpha-D-Man-(1->2)-beta-D-Man-(1->3)-GlcNAc-PP-undecaprenol (MNXM1132504) + H(+) (MNXM1) = GDP-alpha-D-mannose (MNXM1104188) + alpha-D-Man-(1->2)-alpha-D-Man-(1->2)-beta-D-Man-(1->3)-GlcNAc-PP-undecaprenol (MNXM1132503)
Mass and charge balanced.
Compounds:
- GDP (MNXM1103285; chebi:58189), C10H12N5O11P2, charge -3, SMILES NC1=NC2=C(N=CN2[C@@H]2O[C@H](COP(=O)([O-])OP(=O)([O-])[O-])[C@@H](O)[C@H]2O)C(=O)N1
- beta-D-Man-(1->2)-alpha-D-Man-(1->2)-alpha-D-Man-(1->2)-beta-D-Man-(1->3)-GlcNAc-PP-undecaprenol (MNXM1132504; metacycM:CPD-23761), C87H143NO32P2, charge -2, SMILES CC(=O)N[C@H]1[C@@H](OP(=O)([O-])OP(=O)([O-])OC/C=C(/C)CC/C=C(/C)CC/C=C(/C)CC/C=C(/C)CC/C=C(/C)CC/C=C(/C)CC/C=C(/C)CC/C=C(/C)CC/C=C(\C)CC/C=C(\C)CCC=C(C)C)O[C@H](CO)[C@@H](O)[C@@H]1O[C@@H]1O[C@H](CO)[C@@H](O)[C@H](O)[C@@H]1O[C@H]1O[C@H](CO)[C@@H](O)[C@H](O)[C@@H]1O[C@H]1O[C@H](CO)[C@@H](O)[C@H](O)[C@@H]1O[C@@H]1O[C@H](CO)[C@@H](O)[C@H](O)[C@@H]1O
- H(+) (MNXM1; mnx:PROTON), H, charge 1, SMILES [H+]
- GDP-alpha-D-mannose (MNXM1104188; chebi:57527), C16H23N5O16P2, charge -2, SMILES NC1=NC2=C(N=CN2[C@@H]2O[C@H](COP(=O)([O-])OP(=O)([O-])O[C@H]3O[C@H](CO)[C@@H](O)[C@H](O)[C@@H]3O)[C@@H](O)[C@H]2O)C(=O)N1
- alpha-D-Man-(1->2)-alpha-D-Man-(1->2)-beta-D-Man-(1->3)-GlcNAc-PP-undecaprenol (MNXM1132503; metacycM:CPD-23760), C81H133NO27P2, charge -2, SMILES CC(=O)N[C@H]1[C@@H](OP(=O)([O-])OP(=O)([O-])OC/C=C(/C)CC/C=C(/C)CC/C=C(/C)CC/C=C(/C)CC/C=C(/C)CC/C=C(/C)CC/C=C(/C)CC/C=C(/C)CC/C=C(\C)CC/C=C(\C)CCC=C(C)C)O[C@H](CO)[C@@H](O)[C@@H]1O[C@@H]1O[C@H](CO)[C@@H](O)[C@H](O)[C@@H]1O[C@H]1O[C@H](CO)[C@@H](O)[C@H](O)[C@@H]1O[C@H]1O[C@H](CO)[C@@H](O)[C@H](O)[C@@H]1O
EC numbers: 2.4.1

The same reaction in each source database:
- MetaCyc RXN-21865: GDP-alpha-D-mannose + alpha-D-Man-(1->2)-alpha-D-Man-(1->2)-beta-D-Man-(1->3)-GlcNAc-PP-undecaprenol => GDP + beta-D-Man-(1->2)-alpha-D-Man-(1->2)-alpha-D-Man-(1->2)-beta-D-Man-(1->3)-GlcNAc-PP-undecaprenol + H+
